hypothetical protein (PA2869)

Organism: Pseudomonas aeruginosa PAO1
Location: Cytoplasmic Membrane
General function: oxidation-reduction process
Specific function: electron carrier activity

Gene Ontology:
Function: electron carrier activity
Process: oxidation-reduction process